# EDS1 regulon

Organism: Saccharomyces cerevisiae S288c
Source: YEASTRACT+
Targets: 136 genes: 3 with DNA binding evidence, 133 with expression evidence, 0 with both
Sign: positive means that the factor raises the gene's expression

Chip-on-chip (direct evidence; Harbison 2004, PMID 15343339). Strain S288c. Condition: YPD medium; mid-log phase. Genes bound (3):
NPP2, EDC3, NMD5

Microarray analysis - wt vs TF mutant (indirect evidence; Reimand 2010, PMID 20385592). Strain S288c. Condition: YPD medium; mid-log phase. Genes negatively regulated (1):
TVS1

Quantigene Plex Assay WT vs TF mutant (indirect evidence; Haynes 2013, PMID 23636944). Strain S288c. Condition: YPD. Genes negatively regulated (5):
CTP1, LYS4, LYS12, ACO2, LYS9

Microarray analysis - WT vs TF Deletion (indirect evidence; Reimand 2010, PMID 20385592). Strain BY4741; S288C; R1158. Condition: Standard YPD conditions Dataset ewxtracted from The Longhorn Array Database (LAD). Transcription factor gene deletion. Genes negatively regulated (67):
VID24, CTP1, YCL076W, UBP1, CYK3, LYS4, SIT1, CEM1, YFL063W, ZNF1, YFR056C, IRC7, SDT1, EDC1, LEU1, RPN14, ADE6, LSC2, CRG1, HIS5, DPH1, LYS12, LYS1, CBP1, ACO2,
YJL022W, YJR020W, BAT2, CBT1, YKL177W, OAC1, PRI2, YKL030W, MAE1, RIX7, EMP46, ALT1, CMG1, GUF1, ACO1, ILV5, FET3, ADE17, NDE1, YHM2, ADE4, MDJ2, AQR1, POR1, SIW14,
LYS9, PEX11, PFK27, MCH4, YOL118C, MCH5, GDH1, FDH1, PEX25, MRX21, GDH3, ADE1, YAR053W, NET1, FDH2, LYS20, LYS21

Microarray analysis - WT vs TF Deletion (indirect evidence; Reimand 2010, PMID 20385592). Strain BY4741; S288C; R1158. Condition: Standard YPD conditions Dataset ewxtracted from The Longhorn Array Database (LAD). Transcription factor gene deletion. Genes positively regulated (65):
OPY1, ICS2, TYR1, GPX2, ALT2, HMO1, RAV2, MRX10, FCF1, YDR521W, PAU10, PRB1, RAD23, TIR1, SMB1, YFL068W, YGL152C, OCH1, TOM20, RTS3, PAU12, LEU5, CRP1, AIM46, RPN10,
ADD66, YJU3, MET14, VPS501, SED5, ICT1, SRN2, TOS4, YLR225C, DIC1, YLR349W, MAG2, HXT2, FDO1, ERG8, RNA1, RFA2, PCL1, PDR17, SKO1, MIC27, SIL1, CSI2, RSB1, CDC21,
SPR1, RCN2, FAA1, BBP1, SVS1, PRM4, TFB2, INA17, RGL1, TIM50, ALD6, YFS1, SWI1, SEC8, MRX18

Systematic name: YBR033W
Product: Eds1p
